SynGO synapse annotation of Dlg5
Organism: Mus musculus
Type: Gene Ontology causal activity model
Rationale: Fig.3: "Dlg5 Is expressed in the postnatal brain and enriched in postsynaptic density fractions" - " DLG5 is highly enriched in PSD fractions in wild-type brains and the mutant DLG5LP protein, though present at lower levels than wild-type, retains its localization in the PSD fraction (Fig. 3G). These results show that DLG5 is a PSD component and that it is included in the PSD core protein-containing detergent-insoluble PSDIII fraction.". Experimental description: - "Freshly dissected mouse brains were homogenized in ice-cold 4 ...."

Annotated activities:
1. activity of Dlg5 [PMID 25232112]
   occurs in: postsynaptic density (part of glutamatergic synapse (part of brain)) [PMID 25232112]

Gene products: Dlg5